MNXR198367: ent-copalyl-diphosphate diphosphate-lyase (cyclizing, ent-atiserine-forming)

Reaction: diphosphate + ent-atiserene = ent-copalyl diphosphate
Mass and charge balanced.
Compounds:
- diphosphate (MNXM11; chebi:33019), HO7P2, charge -3, SMILES [H]OP(=O)([O-])OP(=O)([O-])[O-]
- ent-atiserene (MNXM1372165; chebi:138219), C20H32, charge 0, SMILES C=C1C[C@]23CC[C@H]1C[C@H]2[C@]1(C)CCCC(C)(C)[C@H]1CC3
- ent-copalyl diphosphate (MNXM720; chebi:58553), C20H33O7P2, charge -3, SMILES C=C1CC[C@@H]2C(C)(C)CCC[C@@]2(C)[C@@H]1CC/C(C)=C/COP(=O)([O-])OP(=O)([O-])[O-]
EC numbers: 4.2.3.185 (ent-atiserene synthase)

The same reaction in each source database:
- KEGG R11850 (ent-copalyl-diphosphate diphosphate-lyase (cyclizing, ent-atiserine-forming)): ent-Copalyl diphosphate <=> ent-Atiserene + Diphosphate
- Rhea 54496: ent-copalyl diphosphate = ent-atiserene + diphosphate
